Starch (cpd11657) in ModelSEED biochemistry

formula C12H20O10R2, charge 0, mass 990.0

KEGG C00369; BiGG starch

Formed in:
- Amylose <=> Starch (rxn06095, EC 2.4.1.18)
- 2 Amylose <=> Starch (rxn31229, EC 2.4.1.18)
- Starch [inside] <=> Starch [outside] (rxn31357)
- 50 ATP + 50 Glucose-1-phosphate <=> 50 ADP + 50 PPi + Starch (rxn33894, EC 2.7.7.27)
- 50 Glucose-1-phosphate + 50 Uracil Triphosphate <=> 50 PPi + Starch + 50 Uracil Diphosphate (rxn33895, EC 2.7.7.9)
Consumed in:
- H2O + Starch <=> D-Glucose + Amylose (rxn06094, EC 3.2.1.33)
- Phosphate + Starch <=> Glucose-1-phosphate + Amylose (rxn06096, EC 2.4.1.1)
- H2O + Starch <=> Maltose + Maltodextrin (rxn06097, EC 3.2.1.2)
- Starch <=> Dextrin (rxn09952, EC 3.2.1.1)
- H2O + Starch <=> alpha-Maltose + Maltodextrin (rxn15299, EC 3.2.1.2)
- H2O + Starch <=> TRHL (rxn16841)
- Starch [inside] <=> Starch_biomass [outside] (rxn31111)
- H2O + Starch <=> alpha-Maltose (rxn31231, EC 3.2.1.2)
- Starch [inside] <=> C00369_biomass [outside] (rxn31640)
- H2O + Starch <=> Maltose (rxn34305, EC 3.2.1.2)
- H2O + Starch <=> Amylose + alpha-D-Glucose (rxn39323)
- Starch <=> Maltose + Maltodextrin (rxn39324)
- Starch <=> TRHL (rxn39960)